Recon3D: Drug metabolism (part 4 of 4)
Organism: Homo sapiens
573 reactions and 55 genes.

reaction | equation | compartment | EC | gene rule | PMID
AM1CGLCitr | AM1c-glucuronide (cyclosporine) [cytosol] <=> AM1c-glucuronide (cyclosporine) [endoplasmic reticulum] | several | - | - | -
FVSTETitr | des-isopropyl-dihydro-fluvastatin-tetranor [cytosol] <=> des-isopropyl-dihydro-fluvastatin-tetranor [endoplasmic reticulum] | several | - | - | -
FVSTETGLUhc: glucuronidation of des-isopropyl-dihydro-fluvastatin-tetranor | Uridine-5'-Diphosphate-Glucuronate + des-isopropyl-dihydro-fluvastatin-tetranor => H+ + Uridine Diphosphate + des-isopropyl-dihydro-fluvastatin-tetranor-glucuronide | endoplasmic reticulum | - | - | 8104114
FVSTETGLUitr | des-isopropyl-dihydro-fluvastatin-tetranor-glucuronide [cytosol] <=> des-isopropyl-dihydro-fluvastatin-tetranor-glucuronide [endoplasmic reticulum] | several | - | - | -
H2O2itr | Hydrogen Peroxide [endoplasmic reticulum] <=> Hydrogen Peroxide [cytosol] | several | - | - | -
UDPRIBc | H2O + NAD+ + Uridine-5'-Diphosphate-Glucuronate => NADH + CO2 + udp-ribose | cytosol | - | - | -
PAPSitr | 3'-Phosphoadenylyl Sulfate [endoplasmic reticulum] <=> 3'-Phosphoadenylyl Sulfate [cytosol] | several | - | - | -
ACMPShc: sulphation of acetaminophen in hepatocytes | 3'-Phosphoadenylyl Sulfate + acetaminophen/paracetamol => H+ + Adenosine 3,5-Bismonophosphate + sulphate-conjugate-acetaminophen | cytosol | 2.8.2.1 | SULT1A1 | 2088871, 11535246, 9194521, 11215692
SULPACMPtev: efflux of acetaminophen-sulphate into hepatic vein | H2O [cytosol] + ATP [cytosol] + sulphate-conjugate-acetaminophen [cytosol] => H+ [cytosol] + ADP [cytosol] + Orthophosphate [cytosol] + sulphate-conjugate-acetaminophen [extracellular space] | several | - | ABCC3 or ABCC4 | 17640958
CSASULPhc: conjugation of cyclosporine with sulphate for excretion in hepatocytes | 3'-Phosphoadenylyl Sulfate + cyclosporine => H+ + Adenosine 3,5-Bismonophosphate + cyclosporine-sulphate | cytosol | - | - | 8361996
CSASULPteb: efflux of cyclosporine-sulphate into bile | H2O [cytosol] + ATP [cytosol] + cyclosporine-sulphate [cytosol] => H+ [cytosol] + ADP [cytosol] + Orthophosphate [cytosol] + cyclosporine-sulphate [extracellular space] | several | - | - | 8361996, 8595701, 3276417, 1788988, 9626758
CSASULPtev: efflux of cyclosporine-sulphate into hepatic vein | cyclosporine-sulphate [cytosol] <=> cyclosporine-sulphate [extracellular space] | several | - | - | 8361996, 8595701, 3276417, 1788988, 9626758
12HTACRhr: oxidation of tacrolimus in hepatocytes | Oxygen + H+ + NADPH + Tacrolimus => H2O + NADP+ + 12-HT or M-VI, 12-hydroxy tacrolimus | endoplasmic reticulum | 1.14.13.-, 1.14.14.1 | CYP3A4 or CYP3A5 | 16501005, 12190331, 7536652, 1382896, 17965516
12HTACRitr | 12-HT or M-VI, 12-hydroxy tacrolimus [endoplasmic reticulum] <=> 12-HT or M-VI, 12-hydroxy tacrolimus [cytosol] | several | - | - | -
12HTACRtu: efflux of 12-hydroxy tacrolimus into intestinal lumen by ABC transporter | H2O [cytosol] + ATP [cytosol] + 12-HT or M-VI, 12-hydroxy tacrolimus [cytosol] => H+ [cytosol] + ADP [cytosol] + Orthophosphate [cytosol] + 12-HT or M-VI, 12-hydroxy tacrolimus [extracellular space] | several | - | - | 12190331
12HTACRtep: exit of 12-hydroxy tacrolimus into portal blood | 12-HT or M-VI, 12-hydroxy tacrolimus [cytosol] <=> 12-HT or M-VI, 12-hydroxy tacrolimus [extracellular space] | several | - | - | 12676880, 8732283
14HMDZALThr: oxidation of 4-OH-midazolam to 1,4-Dihydroxy-midazolam in hepatocytes | Oxygen + H+ + NADPH + 4-OH-midazolam => H2O + NADP+ + 1,4-Dihydroxy-midazolam | endoplasmic reticulum | 1.14.13.-, 1.14.14.1 | CYP3A4 or CYP3A5 | 8689807, 3196361, 8185679, 18256203, 17635335
14HMDZitr | 1,4-Dihydroxy-midazolam [endoplasmic reticulum] <=> 1,4-Dihydroxy-midazolam [cytosol] | several | - | - | -
14MDZtev: efflux of 1,4-Dihydroxy-midazolam into hepatic vein | 1,4-Dihydroxy-midazolam [cytosol] <=> 1,4-Dihydroxy-midazolam [extracellular space] | several | - | - | 18256203, 7199324
14HMDZhr: oxidation of 1-OH-midazolam to 1,4-Dihydroxy-midazolam in hepatocytes | Oxygen + H+ + NADPH + 1'-OH-midazolam => H2O + NADP+ + 1,4-Dihydroxy-midazolam | endoplasmic reticulum | 1.14.13.-, 1.14.14.1 | CYP3A4 or CYP3A5 | 8689807, 3196361, 8185679, 18256203, 17635335
1HMDGLUChr: glucuronidation of 1-OH-midazolam in enterocytes | Uridine-5'-Diphosphate-Glucuronate + 1'-OH-midazolam => H+ + Uridine Diphosphate + 1'-OH-midazolam-glucuronide | endoplasmic reticulum | - | UGT1A4 or UGT2B4 or UGT2B7 | 17998299
1OHMDZhr: oxidation of midazolam to 1-OH-midazolam in hepatocytes | Oxygen + H+ + NADPH + Midazolam => H2O + NADP+ + 1'-OH-midazolam | endoplasmic reticulum | 1.14.13.-, 1.14.14.1 | CYP3A4 or CYP3A5 | 8689807, 3196361, 8185679, 18256203, 17635335
1OHMDZitr | 1'-OH-midazolam [endoplasmic reticulum] <=> 1'-OH-midazolam [cytosol] | several | - | - | -
1OHMDZtep: efflux of 1-OH-midazolam into portal blood | 1'-OH-midazolam [cytosol] <=> 1'-OH-midazolam [extracellular space] | several | - | - | 17498391
3HLVSTAChep: conversion of 3-hydroxy-lovastatin lactone to acid form | H2O + 3''-hydroxy-lovastatin lactone form => H+ + 3''-hydroxy-lovastatin acid form | cytosol | 3.1.1.2 | PON3 | 1929403
3HLVSTACtbc: release of 3-hydroxy-lovastatin acid form into bile | H2O [cytosol] + ATP [cytosol] + 3''-hydroxy-lovastatin acid form [cytosol] => H+ [cytosol] + ADP [cytosol] + Orthophosphate [cytosol] + 3''-hydroxy-lovastatin acid form [extracellular space] | several | - | - | 1929403
3OHACMPhr: oxidation of acetaminophen to 3-OH-acetaminophen in hepatocytes | Oxygen + H+ + NADPH + acetaminophen/paracetamol => H2O + NADP+ + 3-hydroxy-acetaminophen | endoplasmic reticulum | 1.14.13.- | CYP2A6 or CYP2E1 | 11095574
4BHGLZABCt: excretion of 4-beta-OH-gliclazide into bile | H2O [cytosol] + ATP [cytosol] + 4-beta-OH-gliclazide [cytosol] => H+ [cytosol] + ADP [cytosol] + Orthophosphate [cytosol] + 4-beta-OH-gliclazide [extracellular space] | several | - | - | 1794262
4BHGLZtev: excretion of 4-beta-OH-gliclazide into hepatic vein | 4-beta-OH-gliclazide [cytosol] <=> 4-beta-OH-gliclazide [extracellular space] | several | - | - | 8825191
4BHGLZhr: oxidation of gliclazide to 4-beta-OH-gliclazide in hepatocytes | Oxygen + H+ + NADPH + Gliclazide => H2O + NADP+ + 4-beta-OH-gliclazide | endoplasmic reticulum | - | - | 18204476, 1794262, 17517049, 8825191, 3984386
4BHGLZitr | 4-beta-OH-gliclazide [endoplasmic reticulum] <=> 4-beta-OH-gliclazide [cytosol] | several | - | - | -
4HMDGLUCtev: efflux of 4-OH-midazolam-glucuronide into hepatic vein | 4-OH-midazolam-glucuronide [cytosol] <=> 4-OH-midazolam-glucuronide [extracellular space] | several | - | - | 18256203, 7199324
4HMDZGLUChr: glucuronidation of 4-OH-midazolam in enterocytes | Uridine-5'-Diphosphate-Glucuronate + 4-OH-midazolam => H+ + Uridine Diphosphate + 4-OH-midazolam-glucuronide | endoplasmic reticulum | - | UGT1A4 or UGT2B4 or UGT2B7 | 8689807, 3196361, 8185679, 18256203, 17998299
4HMDGLUCitr | 4-OH-midazolam-glucuronide [endoplasmic reticulum] <=> 4-OH-midazolam-glucuronide [cytosol] | several | - | - | -
4OHMDZhr: oxidation of midazolam to 4-OH-midazolam in hepatocytes | Oxygen + H+ + NADPH + Midazolam => H2O + NADP+ + 4-OH-midazolam | endoplasmic reticulum | 1.14.13.-, 1.14.14.1 | CYP3A4 or CYP3A5 | 8689807, 3196361, 8185679, 18256203, 17635335
4OHMDZitr | 4-OH-midazolam [endoplasmic reticulum] <=> 4-OH-midazolam [cytosol] | several | - | - | -
4OHMDZtev: efflux of 4-OH-midazolam into hepatic vein | 4-OH-midazolam [cytosol] <=> 4-OH-midazolam [extracellular space] | several | - | - | 18256203, 7199324
6AHGLZABCt: excretion of 6-alpha-OH-gliclazide into bile | H2O [cytosol] + ATP [cytosol] + 6-alpha-OH-gliclazide [cytosol] => H+ [cytosol] + ADP [cytosol] + Orthophosphate [cytosol] + 6-alpha-OH-gliclazide [extracellular space] | several | - | - | 1794262
6AHGLZtev: excretion of 6-alpha-OH-gliclazide into hepatic vein | 6-alpha-OH-gliclazide [cytosol] <=> 6-alpha-OH-gliclazide [extracellular space] | several | - | - | 8825191
6AHGLZhr: oxidation of gliclazide to 6-alpha-OH-gliclazide in hepatocytes | Oxygen + H+ + NADPH + Gliclazide => H2O + NADP+ + 6-alpha-OH-gliclazide | endoplasmic reticulum | - | - | 18204476, 1794262, 17517049, 8825191, 3984386
6AHGLZitr | 6-alpha-OH-gliclazide [endoplasmic reticulum] <=> 6-alpha-OH-gliclazide [cytosol] | several | - | - | -
6BHGLZABCt: excretion of 6-beta-OH-gliclazide into bile | H2O [cytosol] + ATP [cytosol] + 6-beta-OH-gliclazide [cytosol] => H+ [cytosol] + ADP [cytosol] + Orthophosphate [cytosol] + 6-beta-OH-gliclazide [extracellular space] | several | - | - | 1794262
6BHGLZtev: excretion of 6-beta-OH-gliclazide into hepatic vein | 6-beta-OH-gliclazide [cytosol] <=> 6-beta-OH-gliclazide [extracellular space] | several | - | - | 8825191
6BHGLZGLCABCt: excretion of 6-beta-OH-gliclazide-glucuronide into bile | H2O [cytosol] + ATP [cytosol] + 6-beta-OH-gliclazide-glucuronide [cytosol] => H+ [cytosol] + ADP [cytosol] + Orthophosphate [cytosol] + 6-beta-OH-gliclazide-glucuronide [extracellular space] | several | - | - | 1794262
6BHGLZGLCtev: excretion of 6-beta-OH-gliclazide-glucuronide into hepatic vein | 6-beta-OH-gliclazide-glucuronide [cytosol] <=> 6-beta-OH-gliclazide-glucuronide [extracellular space] | several | - | - | 8825191
6BHGLZGLChr: glucuronidation of 6-beta-OH-gliclazide-glucuronide in hepatocytes | Uridine-5'-Diphosphate-Glucuronate + 6-beta-OH-gliclazide => H+ + Uridine Diphosphate + 6-beta-OH-gliclazide-glucuronide | endoplasmic reticulum | - | - | 3984386
6BHGLZGLCitr | 6-beta-OH-gliclazide-glucuronide [endoplasmic reticulum] <=> 6-beta-OH-gliclazide-glucuronide [cytosol] | several | - | - | -
6BHGLZhr: oxidation of gliclazide to 6-beta-OH-gliclazide in hepatocytes | Oxygen + H+ + NADPH + Gliclazide => H2O + NADP+ + 6-beta-OH-gliclazide | endoplasmic reticulum | 1.14.13.-, 1.14.14.1 | CYP2C9 or CYP2C8 or CYP2D6 or CYP2C19 | 18204476, 1794262, 17517049, 8825191, 3984386
6BHGLZitr | 6-beta-OH-gliclazide [endoplasmic reticulum] <=> 6-beta-OH-gliclazide [cytosol] | several | - | - | -
7AHGLZABCt: excretion of 7-alpha-OH-gliclazide into bile | H2O [cytosol] + ATP [cytosol] + 7-alpha-OH-gliclazide [cytosol] => H+ [cytosol] + ADP [cytosol] + Orthophosphate [cytosol] + 7-alpha-OH-gliclazide [extracellular space] | several | - | - | 1794262
7AHGLZtev: excretion of 7-alpha-OH-gliclazide into hepatic vein | 7-alpha-OH-gliclazide [cytosol] <=> 7-alpha-OH-gliclazide [extracellular space] | several | - | - | 8825191
7AHGLZhr: oxidation of gliclazide to 7-alpha-OH-gliclazide in hepatocytes | Oxygen + H+ + NADPH + Gliclazide => H2O + NADP+ + 7-alpha-OH-gliclazide | endoplasmic reticulum | - | - | 18204476, 1794262, 17517049, 8825191, 3984386
7AHGLZitr | 7-alpha-OH-gliclazide [endoplasmic reticulum] <=> 7-alpha-OH-gliclazide [cytosol] | several | - | - | -
7BHGLZABCt: excretion of 7-beta-OH-gliclazide into bile | H2O [cytosol] + ATP [cytosol] + 7-beta-OH-gliclazide [cytosol] => H+ [cytosol] + ADP [cytosol] + Orthophosphate [cytosol] + 7-beta-OH-gliclazide [extracellular space] | several | - | - | 1794262
7BHGLZtev: excretion of 7-beta-OH-gliclazide into hepatic vein | 7-beta-OH-gliclazide [cytosol] <=> 7-beta-OH-gliclazide [extracellular space] | several | - | - | 8825191
7BHGLZGLCABCt: excretion of 7-beta-OH-gliclazide-glucuronide into bile | H2O [cytosol] + ATP [cytosol] + 7-beta-OH-gliclazide-glucuronide [cytosol] => H+ [cytosol] + ADP [cytosol] + Orthophosphate [cytosol] + 7-beta-OH-gliclazide-glucuronide [extracellular space] | several | - | - | 1794262
7BHGLZGLCtev: excretion of 7-beta-OH-gliclazide-glucuronide into hepatic vein | 7-beta-OH-gliclazide-glucuronide [cytosol] <=> 7-beta-OH-gliclazide-glucuronide [extracellular space] | several | - | - | 8825191
7BHGLZGLChr: glucuronidation of 7-beta-OH-gliclazide-glucuronide in hepatocytes | Uridine-5'-Diphosphate-Glucuronate + 7-beta-OH-gliclazide => H+ + Uridine Diphosphate + 7-beta-OH-gliclazide-glucuronide | endoplasmic reticulum | - | - | 3984386
7BHGLZGLCitr | 7-beta-OH-gliclazide-glucuronide [endoplasmic reticulum] <=> 7-beta-OH-gliclazide-glucuronide [cytosol] | several | - | - | -
7BHGLZhr: oxidation of gliclazide to 7-beta-OH-gliclazide in hepatocytes | Oxygen + H+ + NADPH + Gliclazide => H2O + NADP+ + 7-beta-OH-gliclazide | endoplasmic reticulum | 1.14.13.-, 1.14.14.1 | CYP2C19 or CYP2C8 or CYP2C9 | 18204476, 1794262, 17517049, 8825191, 3984386
7BHGLZitr | 7-beta-OH-gliclazide [endoplasmic reticulum] <=> 7-beta-OH-gliclazide [cytosol] | several | - | - | -
ACMPtu: efflux of acetaminophen by P-gp from the enterocytes into lumen | H2O [cytosol] + ATP [cytosol] + acetaminophen/paracetamol [cytosol] => H+ [cytosol] + ADP [cytosol] + Orthophosphate [cytosol] + acetaminophen/paracetamol [extracellular space] | several | 3.6.3.44 | ABCB1 | 16930294, 20955690
ACMPdt: uptake of acetaminophen by enterocytes | acetaminophen/paracetamol [extracellular space] <=> acetaminophen/paracetamol [cytosol] | several | - | - | 8165189, 34689
ACMPitr | acetaminophen/paracetamol [cytosol] <=> acetaminophen/paracetamol [endoplasmic reticulum] | several | - | - | -
ACMPGLUChr: glucuronidation of acetaminophen in hepatocytes | Uridine-5'-Diphosphate-Glucuronate + acetaminophen/paracetamol => H+ + Uridine Diphosphate + Acetaminophen glucuronide | endoplasmic reticulum | 2.4.1.17 | UGT1A9 or UGT1A6 or UGT1A1 | 11714888, 11215692
ACMPGLUitr | Acetaminophen glucuronide [endoplasmic reticulum] <=> Acetaminophen glucuronide [cytosol] | several | - | - | -
ACMPGLUtep: efflux of acetaminophen-glucuronide-conjugate from enterocytes into portal blood | H2O [cytosol] + ATP [cytosol] + Acetaminophen glucuronide [cytosol] => H+ [cytosol] + ADP [cytosol] + Orthophosphate [cytosol] + Acetaminophen glucuronide [extracellular space] | several | - | ABCC3 | -
ACMPGLUthc: uptake of acetaminophen-glucuronide-conjugate by the hepatocytes | H2O [cytosol] + ATP [cytosol] + Acetaminophen glucuronide [extracellular space] => H+ [cytosol] + ADP [cytosol] + Orthophosphate [cytosol] + Acetaminophen glucuronide [cytosol] | several | - | ABCC3 | -
NAPQIhr | Oxygen + H+ + NADPH + acetaminophen/paracetamol => H2O + NADP+ + NAPQI | endoplasmic reticulum | - | - | -
ACMPthc: uptake of acetaminophen by the hepatocytes | H2O [cytosol] + ATP [cytosol] + acetaminophen/paracetamol [extracellular space] => H+ [cytosol] + ADP [cytosol] + Orthophosphate [cytosol] + acetaminophen/paracetamol [cytosol] | several | - | ABCC3 | -
ACMPGLUTdt: uptake of acetaminophen-glutathione-conjugate into the enterocytes | acetaminophen-glutathione-conjugate [extracellular space] <=> acetaminophen-glutathione-conjugate [cytosol] | several | - | - | 533560
ACMPGLUTtep: efflux of acetaminophen-glutathione-conjugate from enterocytes into portal blood | H2O [cytosol] + ATP [cytosol] + acetaminophen-glutathione-conjugate [cytosol] => H+ [cytosol] + ADP [cytosol] + Orthophosphate [cytosol] + acetaminophen-glutathione-conjugate [extracellular space] | several | - | ABCC3 | -
ACMPGLUTthc: uptake of acetaminophen-glutathione-conjugate by the hepatocytes | H2O [cytosol] + ATP [cytosol] + acetaminophen-glutathione-conjugate [extracellular space] => H+ [cytosol] + ADP [cytosol] + Orthophosphate [cytosol] + acetaminophen-glutathione-conjugate [cytosol] | several | - | ABCC3 | -
ACMPGLUTitr | acetaminophen-glutathione-conjugate [cytosol] <=> acetaminophen-glutathione-conjugate [endoplasmic reticulum] | several | - | - | -
ACMPGLUTTRsc | acetaminophen-glutathione-conjugate => L-Glutamate + cysteine-conjugate-acetaminophen + Glycine | endoplasmic reticulum | - | - | -
CYSACMPitr | cysteine-conjugate-acetaminophen [endoplasmic reticulum] <=> cysteine-conjugate-acetaminophen [cytosol] | several | - | - | -
CYSACMPAChc: acetylation of cysteine-conjugate-acetaminophen in hepatocytes | Acetyl Coenzyme A + cysteine-conjugate-acetaminophen => H+ + CoA + acetaminophen-mercapturate-conjugate/N-acetyl-cysteine-acetaminophen | cytosol | - | - | 11215692
MERACMPtep: efflux of acetaminophen-mercapturate-conjugate from enterocytes into portal blood | H2O [cytosol] + ATP [cytosol] + acetaminophen-mercapturate-conjugate/N-acetyl-cysteine-acetaminophen [cytosol] => H+ [cytosol] + ADP [cytosol] + Orthophosphate [cytosol] + acetaminophen-mercapturate-conjugate/N-acetyl-cysteine-acetaminophen [extracellular space] | several | - | ABCC3 | -
MERACMPthc: uptake of acetaminophen-mercapturate-conjugate by the hepatocytes | H2O [cytosol] + ATP [cytosol] + acetaminophen-mercapturate-conjugate/N-acetyl-cysteine-acetaminophen [extracellular space] => H+ [cytosol] + ADP [cytosol] + Orthophosphate [cytosol] + acetaminophen-mercapturate-conjugate/N-acetyl-cysteine-acetaminophen [cytosol] | several | - | ABCC3 | -
CYSAMPtev: efflux of cysteine-conjugate-acetaminophen into hepatic vein | H2O [cytosol] + ATP [cytosol] + cysteine-conjugate-acetaminophen [cytosol] => H+ [cytosol] + ADP [cytosol] + Orthophosphate [cytosol] + cysteine-conjugate-acetaminophen [extracellular space] | several | - | - | 1026559, 11215692
GLYitr | Glycine [endoplasmic reticulum] <=> Glycine [cytosol] | several | - | - | -
AM19CSALThr: alternative pathway for formation of AM19 from AM1 in hepatocytes | Oxygen + H+ + NADPH + AM1 (cyclosporine) => H2O + NADP+ + AM19 (cyclosporine) | endoplasmic reticulum | 1.14.13.-, 1.14.14.1 | CYP3A4 or CYP3A5 | 8595701
AM19CSitr | AM19 (cyclosporine) [endoplasmic reticulum] <=> AM19 (cyclosporine) [cytosol] | several | - | - | -
AM19CSteb: efflux of AM19-cyclosporine into bile | H2O [cytosol] + ATP [cytosol] + AM19 (cyclosporine) [cytosol] => H+ [cytosol] + ADP [cytosol] + Orthophosphate [cytosol] + AM19 (cyclosporine) [extracellular space] | several | - | - | 8361996, 8595701, 3276417, 1788988, 9626758
Am19CStev: efflux of AM19-cyclosporine into hepatic vein | AM19 (cyclosporine) [cytosol] <=> AM19 (cyclosporine) [extracellular space] | several | - | - | 8361996, 8595701, 3276417, 1788988, 9626758
AM19CShr: oxidation of AM9 to AM19 (cyclosporine) in hepatocytes | Oxygen + H+ + NADPH + AM9 (cyclosporine) => H2O + NADP+ + AM19 (cyclosporine) | endoplasmic reticulum | - | - | 8361996, 2568911, 10503812
AM1ACCShr: oxidation of AM1c to AM1Ac in hepatocytes (alternative mechanism) | Oxygen + AM1c (cyclosporine) => H2O + H+ + AM1Ac (cyclosporine) | endoplasmic reticulum | - | - | 8595701, 8361996
AM1ACShr: formation of AM1A-cyclosporine in hepatocytes | Oxygen + NADPH + AM1AL (cyclosporine) => H2O + NADP+ + AM1A (cyclosporine) | endoplasmic reticulum | - | - | 8361996, 2568911, 10503812
AM1ACSitr | AM1A (cyclosporine) [endoplasmic reticulum] <=> AM1A (cyclosporine) [cytosol] | several | - | - | -
AM1ACSteb: efflux of AM1A-cyclosporine into bile | H2O [cytosol] + ATP [cytosol] + AM1A (cyclosporine) [cytosol] => H+ [cytosol] + ADP [cytosol] + Orthophosphate [cytosol] + AM1A (cyclosporine) [extracellular space] | several | - | - | 8361996, 8595701, 3276417, 1788988, 9626758
AM1ACStep: efflux of AM1A (cyclosporine) into portal blood | AM1A (cyclosporine) [cytosol] <=> AM1A (cyclosporine) [extracellular space] | several | - | - | 8849485, 1389941, 8361996, 8595701
AM1ALCShr: formation of AM1AL-cyclosporine in hepatocytes | NADP+ + AM1 (cyclosporine) => H+ + NADPH + AM1AL (cyclosporine) | cytosol | - | - | 8361996, 2568911, 10503812
AM1ALCSteb: efflux of AM1AL-cyclosporine into bile | H2O [cytosol] + ATP [cytosol] + AM1AL (cyclosporine) [cytosol] => H+ [cytosol] + ADP [cytosol] + Orthophosphate [cytosol] + AM1AL (cyclosporine) [extracellular space] | several | - | - | 1788988, 8361996, 8595701, 3276417, 9626758
AM1ALCStep: efflux of AM1AL (cyclosporine) into portal blood | AM1AL (cyclosporine) [cytosol] <=> AM1AL (cyclosporine) [extracellular space] | several | - | - | 8849485, 1389941, 8361996, 8595701
AM1ALCSitr | AM1AL (cyclosporine) [cytosol] <=> AM1AL (cyclosporine) [endoplasmic reticulum] | several | - | - | -
AM1C9CShr: oxidation of AM1c to AM1c9 in hepatocytes (alternative mechanism) | Oxygen + H+ + NADPH + AM1c (cyclosporine) => H2O + NADP+ + AM1c9 (cyclosporine) | endoplasmic reticulum | - | - | 8595701, 8361996
AM1C9CSitr | AM1c9 (cyclosporine) [endoplasmic reticulum] <=> AM1c9 (cyclosporine) [cytosol] | several | - | - | -
AM1C9CSteb: efflux of AM1c9-cyclosporine into bile | H2O [cytosol] + ATP [cytosol] + AM1c9 (cyclosporine) [cytosol] => H+ [cytosol] + ADP [cytosol] + Orthophosphate [cytosol] + AM1c9 (cyclosporine) [extracellular space] | several | - | - | 8361996, 8595701, 3276417, 1788988, 9626758
AM1C9CStev: efflux of AM1c9-cyclosporine into hepatic vein | AM1c9 (cyclosporine) [cytosol] <=> AM1c9 (cyclosporine) [extracellular space] | several | - | - | 8361996, 8595701, 3276417, 1788988, 9626758
AM1CCShr: oxidation of cyclosporine to AM1c in hepatocytes | Oxygen + H+ + NADPH + cyclosporine => H2O + NADP+ + AM1c (cyclosporine) | endoplasmic reticulum | - | - | 8361996, 2568911, 10503812
AM1CGLChr: glucuronidation of AM1c in hepatocytes | Uridine-5'-Diphosphate-Glucuronate + AM1c (cyclosporine) => H+ + Uridine Diphosphate + AM1c-glucuronide (cyclosporine) | endoplasmic reticulum | - | - | 8361996
AM1CCSitr | AM1c (cyclosporine) [endoplasmic reticulum] <=> AM1c (cyclosporine) [cytosol] | several | - | - | -
AM1CCSteb: efflux of AM1c-cyclosporine into bile | H2O [cytosol] + ATP [cytosol] + AM1c (cyclosporine) [cytosol] => H+ [cytosol] + ADP [cytosol] + Orthophosphate [cytosol] + AM1c (cyclosporine) [extracellular space] | several | - | - | 8361996, 8595701, 3276417, 1788988, 9626758
AM1CCStev: efflux of AM1c-cyclosporine into hepatic vein | AM1c (cyclosporine) [cytosol] <=> AM1c (cyclosporine) [extracellular space] | several | - | - | 8361996, 8595701, 3276417, 1788988, 9626758
AM1CSAhr: oxidation of cyclosporine to AM1 in hepatocytes | Oxygen + H+ + NADPH + cyclosporine => H2O + NADP+ + AM1 (cyclosporine) | endoplasmic reticulum | 1.14.13.-, 1.14.14.1 | CYP3A4 or CYP3A5 | 8361996, 2568911, 10503812
AM1CSAitr | AM1 (cyclosporine) [endoplasmic reticulum] <=> AM1 (cyclosporine) [cytosol] | several | - | - | -
AM1CSAtep: efflux of AM1 (cyclosporine) into portal blood | AM1 (cyclosporine) [cytosol] <=> AM1 (cyclosporine) [extracellular space] | several | - | - | 8849485, 1389941, 8361996, 8595701
Am1CSAteb: efflux of AM1-cyclosporine into bile | H2O [cytosol] + ATP [cytosol] + AM1 (cyclosporine) [cytosol] => H+ [cytosol] + ADP [cytosol] + Orthophosphate [cytosol] + AM1 (cyclosporine) [extracellular space] | several | - | - | 8361996, 8595701, 3276417, 1788988, 9626758
AM9CSAhr: oxidation of cyclosporine to AM9 in hepatocytes | Oxygen + H+ + NADPH + cyclosporine => H2O + NADP+ + AM9 (cyclosporine) | endoplasmic reticulum | 1.14.13.-, 1.14.14.1 | CYP3A4 or CYP3A5 | 8361996, 2568911, 10503812
AM9CSAitr | AM9 (cyclosporine) [endoplasmic reticulum] <=> AM9 (cyclosporine) [cytosol] | several | - | - | -
AM9CSAteb: efflux of AM9-cyclosporine into bile | H2O [cytosol] + ATP [cytosol] + AM9 (cyclosporine) [cytosol] => H+ [cytosol] + ADP [cytosol] + Orthophosphate [cytosol] + AM9 (cyclosporine) [extracellular space] | several | - | - | 8361996, 8595701, 3276417, 1788988, 9626758
AM9CSAtep: efflux of AM9 (cyclosporine) into portal blood | AM9 (cyclosporine) [cytosol] <=> AM9 (cyclosporine) [extracellular space] | several | - | - | 8849485, 1389941, 8361996, 8595701
CRGLZABCt: excretion of carboxy-gliclazide into bile | H2O [cytosol] + ATP [cytosol] + carboxy-gliclazide [cytosol] => H+ [cytosol] + ADP [cytosol] + Orthophosphate [cytosol] + carboxy-gliclazide [extracellular space] | several | - | - | 1794262
CRGLZtev: excretion of carboxy-gliclazide into hepatic vein | carboxy-gliclazide [cytosol] <=> carboxy-gliclazide [extracellular space] | several | - | - | 8825191
CRGLZhr: oxidation of methyl-hydroxy-gliclazide to carboxy-gliclazide in hepatocytes | Oxygen + Methyl-hydroxy-gliclazide => H2O + H+ + carboxy-gliclazide | endoplasmic reticulum | - | - | 18204476, 1794262, 17517049, 8825191, 3984386
CRGLZitr | carboxy-gliclazide [endoplasmic reticulum] <=> carboxy-gliclazide [cytosol] | several | - | - | -
CSAtd: uptake of cyclosporine by the enterocytes | cyclosporine [extracellular space] <=> cyclosporine [cytosol] | several | - | - | 1540489
CSAtu: efflux of cyclosporine by P-gp from the enterocytes into lumen | H2O [cytosol] + ATP [cytosol] + cyclosporine [cytosol] => H+ [cytosol] + ADP [cytosol] + Orthophosphate [cytosol] + cyclosporine [extracellular space] | several | 3.6.3.44 | ABCB1 | 20103563
CSAitr | cyclosporine [cytosol] <=> cyclosporine [endoplasmic reticulum] | several | - | - | -
DHGLZABCt: excretion of dehydro-gliclazide into bile | H2O [cytosol] + ATP [cytosol] + dehydro-gliclazide [cytosol] => H+ [cytosol] + ADP [cytosol] + Orthophosphate [cytosol] + dehydro-gliclazide [extracellular space] | several | - | - | 1794262
DHGLZtev: excretion of dehydro-gliclazide into hepatic vein | dehydro-gliclazide [cytosol] <=> dehydro-gliclazide [extracellular space] | several | - | - | 8825191
DHGLZhc: dehydrogenation of gliclazide to dehydro-gliclazide in hepatocytes | NADP+ + Gliclazide => H+ + NADPH + dehydro-gliclazide | cytosol | - | - | 8825191
GLZABCteb: excretion of gliclazide into bile | H2O [cytosol] + ATP [cytosol] + Gliclazide [cytosol] => H+ [cytosol] + ADP [cytosol] + Orthophosphate [cytosol] + Gliclazide [extracellular space] | several | - | - | 1794262
GLZtd: uptake of gliclazide into enterocytes | Gliclazide [extracellular space] <=> Gliclazide [cytosol] | several | - | - | 18844675, 1794262
GLZitr | Gliclazide [cytosol] <=> Gliclazide [endoplasmic reticulum] | several | - | - | -
MHGLZhr: oxidation of gliclazide to methyl-hydroxy-gliclazide in hepatocytes | Oxygen + H+ + NADPH + Gliclazide => H2O + NADP+ + Methyl-hydroxy-gliclazide | endoplasmic reticulum | 1.14.13.-, 1.14.14.1 | CYP2C9 or CYP2C18 or CYP2C19 | 18204476, 1794262, 17517049, 8825191, 3984386
MHGLZitr | Methyl-hydroxy-gliclazide [endoplasmic reticulum] <=> Methyl-hydroxy-gliclazide [cytosol] | several | - | - | -
MHGLZABCt: excretion of Methyl-hydroxy-gliclazide into bile | H2O [cytosol] + ATP [cytosol] + Methyl-hydroxy-gliclazide [cytosol] => H+ [cytosol] + ADP [cytosol] + Orthophosphate [cytosol] + Methyl-hydroxy-gliclazide [extracellular space] | several | - | - | 1794262
MHGLZtev: excretion of Methyl-hydroxy-gliclazide into hepatic vein | Methyl-hydroxy-gliclazide [cytosol] <=> Methyl-hydroxy-gliclazide [extracellular space] | several | - | - | 8825191
LVACLAChep: reconversion of open acid form to lactone form of lovastatin | ATP + lovastatin-hydroxyacid form => AMP + Diphosphate + lovastatin lactone form | cytosol | - | - | 11560866, 7905377, 11950779
LVSTACIDhep: conversion of pro-durg lovastatin to active hydroxyacid form in hepatocytes | H2O + lovastatin lactone form => H+ + lovastatin-hydroxyacid form | cytosol | 3.1.1.2 | PON3 | 9929499, 15772423, 1929403
LVSTACIDtu: efflux of lovastatin acid by P-gp from the enterocytes into lumen | H2O [cytosol] + ATP [cytosol] + lovastatin-hydroxyacid form [cytosol] => H+ [cytosol] + ADP [cytosol] + Orthophosphate [cytosol] + lovastatin-hydroxyacid form [extracellular space] | several | 3.6.3.44 | ABCB1 | 20103563
LVSTACIDitr | lovastatin-hydroxyacid form [cytosol] <=> lovastatin-hydroxyacid form [endoplasmic reticulum] | several | - | - | -
LVSTACOXD6Hhep: hydroxylation of lovastatin-hydroxyacid form to 6-beta-hydroxy-lovastatin-acid form | Oxygen + H+ + NADPH + lovastatin-hydroxyacid form => H2O + NADP+ + 6'-beta-hydroxy-lovastatin-acid form | endoplasmic reticulum | 1.14.13.-, 1.14.14.1 | CYP3A4 or CYP3A5 or CYP2C8 | 15998357
LVSTACOXD6MEhep: hydroxylation of lovastatin-hydroxyacid form to 6-beta-hydroxy-lovastatin-acid form | Oxygen + H+ + NADPH + lovastatin-hydroxyacid form => 2 H2O + NADP+ + 6'-exomethylene-lovastatin-acid form | endoplasmic reticulum | 1.14.13.-, 1.14.14.1 | CYP3A4 or CYP3A5 or CYP2C8 | 15998357
LVSTPGPtu: efflux of lovastatin lactone by P-gp from the enterocytes into lumen | H2O [cytosol] + ATP [cytosol] + lovastatin lactone form [cytosol] => H+ [cytosol] + ADP [cytosol] + Orthophosphate [cytosol] + lovastatin lactone form [extracellular space] | several | 3.6.3.44 | ABCB1 | 20103563
LVSTtu: uptake of lovastatin by enterocytes | lovastatin lactone form [extracellular space] <=> lovastatin lactone form [cytosol] | several | - | - | 16714062
LVSTitr | lovastatin lactone form [cytosol] <=> lovastatin lactone form [endoplasmic reticulum] | several | - | - | -
LVSTOXD3Hhep: oxidation of lovastatin to 3-hydroxy-lovastatin in hepatocytes | Oxygen + H+ + NADPH + lovastatin lactone form => H2O + NADP+ + 3''-hydroxy-lovastatin lactone form | endoplasmic reticulum | 1.14.13.-, 1.14.14.1 | CYP3A4 or CYP3A5 or CYP2C8 | 1929403, 15998357, 11029845
3HLVSTitr | 3''-hydroxy-lovastatin lactone form [endoplasmic reticulum] <=> 3''-hydroxy-lovastatin lactone form [cytosol] | several | - | - | -
LVSTOXD6Hhep: oxidation of lovastatin to 6-beta-hydroxy-lovastatin in hepatocytes | Oxygen + H+ + NADPH + lovastatin lactone form => H2O + NADP+ + 6'-beta-hydroxy-lovastatin lactone form | endoplasmic reticulum | 1.14.13.-, 1.14.14.1 | CYP3A4 or CYP3A5 or CYP2C8 | 1929403, 15998357, 11029845
LVSTOXD6METhep: oxidation of lovastatin to 6-exomethylene-lovastatin in hepatocytes | Oxygen + H+ + NADPH + lovastatin lactone form => 2 H2O + NADP+ + 6'-exomethylene-lovastatin lactone form | endoplasmic reticulum | 1.14.13.-, 1.14.14.1 | CYP3A4 or CYP3A5 or CYP2C8 | 1929403, 15998357, 11029845
MDZGLCtev: efflux of midazolam-glucuronide into hepatic vein | Midazolam-glucuronide [cytosol] <=> Midazolam-glucuronide [extracellular space] | several | - | - | 18256203, 7199324
MDZtd: uptake of midazolam by enterocytes | Midazolam [extracellular space] <=> Midazolam [cytosol] | several | - | - | 17498391
MDZtu: efflux of midazolam by P-gp from the enterocytes into lumen | H2O [cytosol] + ATP [cytosol] + Midazolam [cytosol] => H+ [cytosol] + ADP [cytosol] + Orthophosphate [cytosol] + Midazolam [extracellular space] | several | 3.6.3.44 | ABCB1 | 12751631
MDZitr | Midazolam [cytosol] <=> Midazolam [endoplasmic reticulum] | several | - | - | -
MDZGLChr | Uridine-5'-Diphosphate-Glucuronate + Midazolam => Uridine Diphosphate + Midazolam-glucuronide | endoplasmic reticulum | - | - | -
MDZGLCitr | Midazolam-glucuronide [endoplasmic reticulum] <=> Midazolam-glucuronide [cytosol] | several | - | - | -
TACRDtsc: uptake of tacrolimus by enterocytes | Tacrolimus [extracellular space] <=> Tacrolimus [cytosol] | several | - | - | 12676880
TACRtu: efflux of tacrolimus into intestinal lumen by P-gp | H2O [cytosol] + ATP [cytosol] + Tacrolimus [cytosol] => H+ [cytosol] + ADP [cytosol] + Orthophosphate [cytosol] + Tacrolimus [extracellular space] | several | - | ABCB1 | 12190331, 12676880
TACRitr | Tacrolimus [cytosol] <=> Tacrolimus [endoplasmic reticulum] | several | - | - | -